Kinase: Cdk16 (cyclin dependent kinase 16)
Species: Mus musculus
Database: PhosphoSitePlus kinase-substrate dataset
Notation: residue and position, then seven residues on each side, with modifiable residues in lower case

Substrates (1):
- Nsf (N-ethylmaleimide sensitive fusion protein): S569 FPFIKICsPDKMIGF in AAA (in vitro, human kinase); S569 FPFIKICsPDKMIGF in AAA (in vivo)
